valerophenone
Canis lupus familiaris, Comparative Toxicogenomics Database, MeSH C547345

Interactions in context:
- DHRS4 protein results in increased reduction of valerophenone (PMID 17827741)
